Relations of Homo sapiens PARPBP in Comparative Toxicogenomics Database, through Pathway Commons
Pathway Commons computed the links between genes from records about chemicals. Many just mean that two genes share a chemical or a treatment in the cited papers.

PARPBP has its expression controlled by INS [PMID 28628672].
PARPBP has its state changed by AQP7 [PMID 11972053, 32406909]; AQP9 [PMID 11972053, 19341753, 32406909]; AS3MT [PMID 28537708, 32406909]; CTSL [PMID 23968587, 32406909]; GSTO1 [PMID 16930657, 32406909]; PNP [PMID 12928150, 19248796, 32406909]; SLCO1B1 [PMID 16479312, 32406909].
PARPBP is affected by 2-palmitoylglycerol [PMID 37199045]; 3-isobutyl-1-methyl-7H-xanthine [PMID 28628672]; 4,4'-sulfonyldiphenol [PMID 28628672]; Dasatinib [PMID 20579391]; Enterolactone [PMID 19167446]; N-Nitrosopyrrolidine [PMID 32234424]; Resveratrol [PMID 19167446]; aflatoxin B1 [PMID 20106945]; aflatoxin M1 [PMID 30928695]; all-trans-retinoic acid [PMID 33167477]; aristolochic acid A [PMID 33212167]; arsenite(3-) [PMID 32406909]; azathioprine [PMID 22623647]; benzo[a]pyrene [PMID 20064835]; benzo[a]pyrene diol epoxide I [PMID 20382639]; bis(2-chloroethyl) sulfide [PMID 25102026]; bisphenol A [PMID 25047013, 25181051, 29275510]; calcitriol [PMID 21592394]; cobalt dichloride [PMID 22941251]; copper(II) sulfate [PMID 19549813]; coumestrol [PMID 19167446]; cyclosporin A [PMID 20106945, 21632981, 25562108]; dexamethasone [PMID 28628672]; diallyl trisulfide [PMID 34995734]; dicrotophos [PMID 28302478].
PARPBP is affected by dioxygen [PMID 26516004]; folic acid [PMID 24657277]; formaldehyde [PMID 23649840]; hydrogen peroxide [PMID 20044591]; indometacin [PMID 28628672]; methotrexate [PMID 24657277]; methyl methanesulfonate [PMID 23649840]; nickel atom [PMID 25583101]; paracetamol [PMID 22230336, 33387578]; quercetin [PMID 21632981]; sodium arsenite [PMID 29301061]; sunitinib [PMID 31533062]; testosterone [PMID 21592394]; thimerosal [PMID 27188386]; valproic acid [PMID 23179753, 27188386]; vorinostat [PMID 27188386].
PARPBP is in a complex with G3BP1.